Data on one enzyme class from the literature (BRENDA)

Natural substrates and products:
- S-adenosyl-L-methionine + (2E,6E)-farnesyl diphosphate -> S-adenosyl-L-homocysteine + pre-sodorifen diphosphate; Serratia plymuthica, Serratia plymuthica 4Rx13 [Von Reuss 2018]

Cofactors:
- S-adenosyl-L-methionine; Serratia plymuthica [Von Reuss 2018]

Function:
- physiological function (a C-methyltransferase and terpene cyclase act sequentially to convert farnesyl diphosphate into sodorifen via a pre-sodorifen diphosphate intermediate. The S-adenosyl methionine-dependent C-methyltransferase exhibits cyclase activity); Serratia plymuthica [Von Reuss 2018]
- physiological function (both gene products SodC and SodD are required for sodorifen synthesis); Serratia plymuthica [Duell 2019]
- physiological function (gene product of SOD_c20760 is required for biosynthesis of sodorifen. The gene is located in a small cluster of four genes (SODc20750 - SOD-c20780)); Serratia plymuthica [Domik 2016]

Application:
- synthesis (introduction of the Serratia plymuthica WS3236 sodorifen biosynthetic gene cluster into Escherichia coli leads to a significant increase in both sodorifen product yield and purity compared to the native producer); Serratia plymuthica [Duell 2019]

Enzyme: EC 2.1.1.363: pre-sodorifen synthase.
Synonyms: demethylrebeccamycin-D-glucose O-methyltransferase, Q5A_011540, SodC, SOD_c20760, SpMT
MetaCyc pathways: sodorifen biosynthesis
Protein:
- Serratia plymuthica, Serratia plymuthica 4Rx13, Serratia plymuthica WS3236 [Domik 2016, Von Reuss 2018, Duell 2019]
Names used:
- SOD_c20760; Serratia plymuthica [Domik 2016]
- SOD_c20760 (gen name); Serratia plymuthica [Von Reuss 2018]
- SodC; Serratia plymuthica [Von Reuss 2018, Duell 2019]

References:
[Domik 2016] Domik, D.; Magnus, N.; Piechulla, B. Analysis of a new cluster of genes involved in the synthesis of the unique volatile organic compound sodorifen of Serratia plymuthica 4Rx13 (2016), FEMS Microbiol. Lett., 363, fnw139 .
[Von Reuss 2018] Von Reuss, S.; Domik, D.; Lemfack, M.; Magnus, N.; Kai, M.; Weise, T.; Piechulla, B. Sodorifen biosynthesis in the rhizobacterium Serratia plymuthica involves methylation and cyclization of MEP-derived farnesyl pyrophosphate by a SAM-dependent C-methyltransferase (2018), J. Am. Chem. Soc., 140, 11855-11862 .
[Duell 2019] Duell, E.; DAgostino, P.; Shapiro, N.; Woyke, T.; Fuchs, T.; Gulder, T. Direct pathway cloning of the sodorifen biosynthetic gene cluster and recombinant generation of its product in E. coli (2019), Microb. Cell Fact., 18, 32 .